diallyldimethylammonium chloride
Salmo salar, Comparative Toxicogenomics Database, MeSH C508190

Diallyldimethylammonium chloride affects the expression of mRNA:
- CAT, SOD2 (PMID 26368670)

Interactions in context:
- Copper Sulfate promotes the reaction [diallyldimethylammonium chloride affects the expression of SOD2 mRNA] (PMID 26368670)
- diallyldimethylammonium chloride promotes the reaction [Copper Sulfate affects the expression of SOD2 mRNA] (PMID 26368670)

Effects on cell and tissue processes:
- diallyldimethylammonium chloride analog results in increased positive regulation of cell death, in Hepatocytes, Cells, Cultured (PMID 26368670)
